5 malonyl-CoA + AH2 + 5 H(+) = 6-hydroxymellein + A + 5 CO2 + 5 CoA + H2O
Rhea reaction RHEA:65248

Left side:
- 5 x malonyl-CoA [malonyl-CoA(5−)]: CHEBI:57384; formula C24H33N7O19P3S, charge -5; SMILES CC(C)(COP(=O)([O-])OP(=O)([O-])OC[C@H]1O[C@@H](n2cnc3c(N)ncnc32)[C@H](O)[C@@H]1OP(=O)([O-])[O-])[C@@H](O)C(=O)NCCC(=O)NCCSC(=O)CC(=O)[O-]
- 5 x H(+) [hydron]: CHEBI:15378; formula H, charge 1; SMILES [H+]
- AH2 [hydrogen donor]: CHEBI:17499; formula H2R, charge 0; SMILES [H]*[H]
Right side:
- 6-hydroxymellein: CHEBI:16368; formula C10H10O4, charge 0; SMILES C[C@@H]1Cc2cc(O)cc(O)c2C(=O)O1
- A [hydrogen acceptor]: CHEBI:13193; formula R, charge 0; SMILES *
- H2O [water]: CHEBI:15377; formula H2O, charge 0; SMILES O
- 5 x CO2 [carbon dioxide]: CHEBI:16526; formula CO2, charge 0; SMILES O=C=O
- 5 x CoA [coenzyme A(4−)]: CHEBI:57287; formula C21H32N7O16P3S, charge -4; SMILES CC(C)(COP(=O)([O-])OP(=O)([O-])OC[C@H]1O[C@@H](n2cnc3c(N)ncnc32)[C@H](O)[C@@H]1OP(=O)([O-])[O-])[C@@H](O)C(=O)NCCC(=O)NCCS
Reaction SMILES (left to right): CC(C)(COP(=O)([O-])OP(=O)([O-])OC[C@H]1O[C@@H](N2C=NC3=C2N=CN=C3N)[C@H](O)[C@@H]1OP(=O)([O-])[O-])[C@@H](O)C(=O)NCCC(=O)NCCSC(=O)CC(=O)[O-].CC(C)(COP(=O)([O-])OP(=O)([O-])OC[C@H]1O[C@@H](N2C=NC3=C2N=CN=C3N)[C@H](O)[C@@H]1OP(=O)([O-])[O-])[C@@H](O)C(=O)NCCC(=O)NCCSC(=O)CC(=O)[O-].CC(C)(COP(=O)([O-])OP(=O)([O-])OC[C@H]1O[C@@H](N2C=NC3=C2N=CN=C3N)[C@H](O)[C@@H]1OP(=O)([O-])[O-])[C@@H](O)C(=O)NCCC(=O)NCCSC(=O)CC(=O)[O-].CC(C)(COP(=O)([O-])OP(=O)([O-])OC[C@H]1O[C@@H](N2C=NC3=C2N=CN=C3N)[C@H](O)[C@@H]1OP(=O)([O-])[O-])[C@@H](O)C(=O)NCCC(=O)NCCSC(=O)CC(=O)[O-].CC(C)(COP(=O)([O-])OP(=O)([O-])OC[C@H]1O[C@@H](N2C=NC3=C2N=CN=C3N)[C@H](O)[C@@H]1OP(=O)([O-])[O-])[C@@H](O)C(=O)NCCC(=O)NCCSC(=O)CC(=O)[O-].[H]*[H].[H+].[H+].[H+].[H+].[H+]>>[H][C@@]1(C)CC2=CC(O)=CC(O)=C2C(=O)O1.*.O=C=O.O=C=O.O=C=O.O=C=O.O=C=O.CC(C)(COP(=O)([O-])OP(=O)([O-])OC[C@H]1O[C@@H](N2C=NC3=C2N=CN=C3N)[C@H](O)[C@@H]1OP(=O)([O-])[O-])[C@@H](O)C(=O)NCCC(=O)NCCS.CC(C)(COP(=O)([O-])OP(=O)([O-])OC[C@H]1O[C@@H](N2C=NC3=C2N=CN=C3N)[C@H](O)[C@@H]1OP(=O)([O-])[O-])[C@@H](O)C(=O)NCCC(=O)NCCS.CC(C)(COP(=O)([O-])OP(=O)([O-])OC[C@H]1O[C@@H](N2C=NC3=C2N=CN=C3N)[C@H](O)[C@@H]1OP(=O)([O-])[O-])[C@@H](O)C(=O)NCCC(=O)NCCS.CC(C)(COP(=O)([O-])OP(=O)([O-])OC[C@H]1O[C@@H](N2C=NC3=C2N=CN=C3N)[C@H](O)[C@@H]1OP(=O)([O-])[O-])[C@@H](O)C(=O)NCCC(=O)NCCS.CC(C)(COP(=O)([O-])OP(=O)([O-])OC[C@H]1O[C@@H](N2C=NC3=C2N=CN=C3N)[C@H](O)[C@@H]1OP(=O)([O-])[O-])[C@@H](O)C(=O)NCCC(=O)NCCS.[H]O[H]
Status: approved, chemically balanced.

Enzymes curated in Swiss-Prot (1 proteins, 1 organisms):
- Talaromyces verruculosus (Penicillium verruculosum): cdmE, 6-hydroxymellein synthase cdmE (A0A3G9GQ29; physiological direction left-to-right; experimental; PMID:30417647)

Literature: PMID:30417647
